A human signalling or metabolic network element (an asterisk marks a variant)

[Definition]
NleA -| (NLRP3+PYCARD)

[Steps]
Step 1: NleA (nleA) inhibits (NLRP3+PYCARD).

[Perturbants]
* K16041 (NleA)  nleA; non-LEE-encoded effector NleA

[Genes]
* NLRP3; NLR family pyrin domain containing 3 (GeneID 114548)
* PYCARD; PYD and CARD domain containing (GeneID 29108)

The network described above: Escherichia NleA to NLRP3 inflammasome signaling pathway
KEGG network element N00933, Homo sapiens
Type: Pathogen

[Network maps]
* NLR signaling (nt06521)
* Pathogenic Escherichia coli (nt06180)

[Pathways]
* Pathogenic Escherichia coli infection (hsa05130)

[Diseases]
* Enterohemorrhagic Escherichia coli (EHEC) infection (H00277)
* Enteropathogenic Escherichia coli (EPEC) infection (H00278)

[References]
* Yen H et al. Enteropathogenic Escherichia coli Uses NleA to Inhibit NLRP3 Inflammasome Activation. PLoS Pathog 11:e1005121 (2015) doi:10.1371/journal.ppat.1005121
